# meningioma
Organism: Homo sapiens
Source: CancerGeneCensus, tumour types somatic

Members (3):
KLF4, POLR2A, TRAF7